Relations of Homo sapiens GCDH in KEGG, through Pathway Commons
The pairs below are inferred automatically from reactions and complexes. Any citations are for those, not for the pair itself.

GCDH catalyses a step that follows the step catalysed by DLD [PMID 2188967, 9727038, 11752427, 15274622, 15946682, 18775954]; DLST [PMID 2188967, 9727038, 11752427, 15274622, 15946682, 18775954]; GPD2; HMOX1; HMOX2; L2HGDH; OGDH; OGDHL; PIPOX; PRODH2; SDHA [PMID 6945861].